[ribosomal protein uS12] (aspartate(89)-C(3))-methylthiotransferase
Rhea reaction RHEA:36351

Enzyme classification: EC 2.8.4.4, [ribosomal protein uS12] (aspartate(89)-C(3))-methylthiotransferase
Equation: L-aspartate(89)-[ribosomal protein uS12]-methanesulfate + AH2 + S-adenosyl-L-methionine = 3-methylsulfanyl-L-aspartate(89)-[ribosomal protein uS12]-hydrogen + 5'-deoxyadenosine + L-methionine + A + H(+)
Left side:
- L-aspartate(89)-[ribosomal protein uS12]-methanesulfate: GENERIC:10456; reactive part L-aspartate residue (CHEBI:29961, position 89); reactive part methylsulfanyl group (CHEBI:48563)
- AH2 [hydrogen donor]: CHEBI:17499; formula H2R, charge 0; SMILES [H]*[H]
- S-adenosyl-L-methionine [S-adenosyl-L-methionine zwitterion]: CHEBI:59789; formula C15H23N6O5S, charge 1; SMILES C[S+](CC[C@H]([NH3+])C(=O)[O-])C[C@H]1O[C@@H](n2cnc3c(N)ncnc32)[C@H](O)[C@@H]1O
Right side:
- 3-methylsulfanyl-L-aspartate(89)-[ribosomal protein uS12]-hydrogen: GENERIC:10460; reactive part H group (CHEBI:64428); reactive part 3-methylsulfanyl-L-aspartate residue (CHEBI:73599, position 89)
- 5'-deoxyadenosine: CHEBI:17319; formula C10H13N5O3, charge 0; SMILES C[C@H]1O[C@@H](n2cnc3c(N)ncnc32)[C@H](O)[C@@H]1O
- L-methionine [L-methionine zwitterion]: CHEBI:57844; formula C5H11NO2S, charge 0; SMILES CSCC[C@H]([NH3+])C(=O)[O-]
- A [hydrogen acceptor]: CHEBI:13193; formula R, charge 0; SMILES *
- H(+) [hydron]: CHEBI:15378; formula H, charge 1; SMILES [H+]
Reaction SMILES (left to right): *N[C@@H](CC(=O)[O-])C(*)=O.*SC.[H]*[H].C[S+](CC[C@H]([NH3+])C(=O)[O-])C[C@H]1O[C@@H](N2C=NC3=C2N=CN=C3N)[C@H](O)[C@@H]1O>>*[H].*N[C@H](C(*)=O)C(SC)C(=O)[O-].C[C@H]1O[C@@H](N2C=NC3=C(N)N=CN=C32)[C@H](O)[C@@H]1O.CSCC[C@H]([NH3+])C(=O)[O-].*.[H+]
Status: approved, chemically balanced.
Cross-references: KEGG R10654
Comment: RHEA:36351 part of RHEA:37087

Literature: PMID:21169565, PMID:20007320, PMID:23991893, PMID:23542644, PMID:18252828, PMID:19736993
